Levocabastine Predicted Metabolism Pathway (PW176214)

Organism: Homo sapiens
Category: Metabolic

Proteins:
Cytochrome P450 3A4 (CYP3A4, P08684)

Compounds and other labels in the diagram:
Levocabastine; Liver

Description:
Metabolites of Levocabastine are predicted with biotransformer.

References:
PMID 35536252